Lignin biosynthesis pathway in plants
Lignin biosynthesis in wheat (Triticum aestivum L.): its response to waterlogging and association with hormonal levels. Tran-Nguyen Nguyen, et al. BMC Plant Biol. 2016;16:28. PMC4727291, F1

Lignin biosynthesis pathway in plants. The monolignols (coniferyl alcohol, sinapyl alcohol, and p-coumaryl alcohol) synthesized from phenylalanine through the general phenylpropanoid pathway (A) and monolignol-specific pathway (B) are oxidized and incorporated into the G (guaiacyl), S (syringyl) and H (hydroxyphenyl) units, respectively, in the complex and three-dimensional polymer of lignin (C). Oligolignols, which are formed during lignin polymerization, are racemic radical coupling products of monolignols. PAL, phenylalanine ammonia-lyase; C4H, cinnamate 4-hydroxylase; 4CL, 4-coumarate:CoA ligase; C3H, p-coumarate 3-hydroxylase; HCT, p-hydroxycinnamoyl-CoA:quinate/shikimate p-hydroxycinnamoyltransferase; CCoAOMT, caffeoyl-CoA O-methyltransferase; CCR, cinnamoyl-CoA reductase; F5H, ferulate 5-hydroxylase; COMT, caffeic acid O-methyltransferase; CAD, cinnamyl alcohol dehydrogenase
